TWEAK

Organism: Homo sapiens
Source: NetPath (Pathway Commons 12)

Steps (the source gives no order):

1. Binding
Participants: TNFRSF12A, TNFSF12
References, PMID: 19241374, 16526941, 22081603

2. Transport
Moves between compartments (not named in the source): CTNNB1
References, PMID: 19887380

3. Transport
Moves between compartments (not named in the source): RELA
References, PMID: 15611130, 15147869, 21719790, 18235096, 12840022

4. Transport
Moves between compartments (not named in the source): NFKB1
References, PMID: 19398263, 12840022

5. Transport
Moves between compartments (not named in the source): TNFSF12
References, PMID: 15147869

6. Transport
Moves between compartments (not named in the source): GSK3B
References, PMID: 15147869

7. Binding
Participants: TRAF1, TNFRSF12A
References, PMID: 12767899, 12529173

8. Transport
Moves between compartments (not named in the source): NFKB2
References, PMID: 18606850, 20126461

9. Binding
Participants: RELA, HDAC1
References, PMID: 21719790, 16325585

10. Binding
Participants: TNFRSF12A, TRAF3
References, PMID: 12767899, 12529173

11. Binding
Participants: TNFRSF12A, TRAF5
References, PMID: 12767899, 12529173

12. Binding
Participants: CD163, TNFSF12
References, PMID: 19473660, 17548657

13. Transport
Moves between compartments (not named in the source): RELB
References, PMID: 20126461, 22055894, 12840022

14. Binding
Participants: TNFSF12, TNFSF12 [extracellular region]
Where:
  TNFSF12 (as a complex) = complex of TNFSF12
References, PMID: 9405449

15. Binding
Participants: TNFRSF25, TNFSF12
References, PMID: 10382740, 11094155

16. Binding
Participants: TNFRSF12A, TRAF2:BIRC2 [cytoplasm]
Where:
  TRAF2:BIRC2 = complex of TRAF2, BIRC2
References, PMID: 18606850, 20356846, 21525013

17. Binding
Participants: FADD, RIPK1:CASP8 [cytoplasm]
Where:
  RIPK1:CASP8 = complex of RIPK1, CASP8
References, PMID: 21525013

18. Transport
Moves between compartments (not named in the source): TNF
References, PMID: 21525013

19. Binding
Participants: TRAF2, TNFRSF12A
References, PMID: 12767899, 12529173

20. Binding
Participants: NFKB2, RELB
References, PMID: 20126461, 12840022

21. Binding
Participants: RAC1, TNFRSF12A
References, PMID: 14573547, 17018610

22. Proteolytic cleavage
Inputs: NFKBIA
Outputs: NFKBIA [cytoplasm]

23. Phosphorylation
Inputs: MAPK8
Outputs: MAPK8 {O4'-phospho-L-tyrosine at 185, O-phospho-L-threonine at 183} [cytoplasm]

24. Phosphorylation
Inputs: MAP3K7
Outputs: MAP3K7 {O-phospho-L-serine at 439, O-phospho-L-threonine at 187, O-phospho-L-threonine at 184} [cytoplasm]

25. Proteolytic cleavage
Inputs: PARP1
Outputs: PARP1 [cytoplasm]

26. Phosphorylation
Inputs: CHUK
Outputs: CHUK {phosphorylated} [cytoplasm]

27. Proteolytic cleavage
Inputs: NFKBIB
Outputs: NFKBIB [cytoplasm]

28. Phosphorylation
Inputs: IKBKB
Outputs: IKBKB {phosphorylated} [cytoplasm]

29. Phosphorylation
Inputs: AKT1
Outputs: AKT1 {O-phospho-L-serine at 473} [cytoplasm]

30. Phosphorylation
Inputs: MAPK9
Outputs: MAPK9 {O4'-phospho-L-tyrosine at 185, O-phospho-L-threonine at 183} [cytoplasm]

31. Proteolytic cleavage
Inputs: TRAF2
Outputs: TRAF2 [Lysosome]

32. Phosphorylation
Inputs: NFKBIA
Outputs: NFKBIA {O-phospho-L-serine at 32, O-phospho-L-serine at 36} [cytoplasm]

33. Proteolytic cleavage
Inputs: BIRC2
Outputs: BIRC2 [Lysosome]

34. Phosphorylation
Inputs: AKT2
Outputs: AKT2 {O-phospho-L-serine at 474} [cytoplasm]

35. Phosphorylation
Inputs: MAPK1
Outputs: MAPK1 {O4'-phospho-L-tyrosine at 187, O-phospho-L-threonine at 185} [cytoplasm]

36. Phosphorylation
Inputs: RELA
Outputs: RELA {O-phospho-L-serine at 536} [cytoplasm]

37. Protein cleavage
Inputs: NFKB2
Outputs: NFKB2 [cytoplasm]

38. Phosphorylation
Inputs: MAPK3
Outputs: MAPK3 {O-phospho-L-threonine at 202, O4'-phospho-L-tyrosine at 204} [cytoplasm]

39. Phosphorylation
Inputs: MAPK14
Outputs: MAPK14 {O4'-phospho-L-tyrosine at 182, O-phospho-L-threonine at 180} [Nucleus]

40. Phosphorylation
Inputs: BAD
Outputs: BAD {O-phospho-L-serine at 134} [cytoplasm]

41. Phosphorylation
Inputs: GSK3B
Outputs: GSK3B {O-phospho-L-serine at 9} [cytoplasm]

Members (35): AKT1, AKT2, BAD, BIRC2, CASP8, CD163, CHUK, CTNNB1, FADD, GSK3B, HDAC1, IKBKB, MAP3K7, MAPK1, MAPK14, MAPK3, MAPK8, MAPK9, NFKB1, NFKB2, NFKBIA, NFKBIB, PARP1, RAC1, RELA, RELB, RIPK1, TNF, TNFRSF12A, TNFRSF25, TNFSF12, TRAF1, TRAF2, TRAF3, TRAF5